Pathway figure: Biochemical changes during EMT in fibrosis
Paper: MicroRNAs in Kidney Fibrosis and Diabetic Nephropathy: Roles on EMT and EndMT. Swayam Prakash Srivastava, et al. Biomed Res Int. 2013;2013:125469. PMC3780472, F2
Candidate Homo sapiens genes, from OCR of the figure and alias matching: ZEB1, ZEB2, CDH2, CDH1

Caption: Biochemical changes during EMT in fibrosis. Repression of the transcription factors Snail1, Snail2, Zeb1, and Zeb2 is important for the maintenance of epithelial morphology. Several factors that are upregulated in the context of inflammation, including nuclear factor-κB (NF-κB), TGF-β1, bone morphogenetic proteins (BMPs), Wnt, and Notch signaling proteins, can activate the Snail-Zeb pathway, leading to mesenchymal differentiation in these cells. FSP-1: fibroblast-specific protein-1.
